SynGO synapse annotation of Gabra6
GO-CAM causal activity model. Organism: Mus musculus.
Rationale: Fig.2: Authors show that furosemide can be used to distinguish alpha1 from alpha6 containing GABAArs. Fig.3+4: Application of furosemide prevents or reverses synaptic strengthening induced by mROS. Note: "Synaptic strengthening' is the effect of having more (alpha6-containing) GABAARs in the postsynaptic specialization that together generate more current and a resulting larger influence on the membrane potential. The application of the furosemide silences the newly aquired population of GABAARs at the synapse, masking the synaptic strengthening.. Experimental description: "Mice were anesthetized with isoflurane and immediately decapitated"
Gene products: Gabra6

Annotated activities:
1. transmitter-gated monoatomic ion channel activity involved in regulation of postsynaptic membrane potential, enabled by Gabra6 [PMID 26134650]
   occurs in: cerebellar Golgi cell to granule cell synapse [PMID 26134650]